multiple organisms: enzymatic reactions outside pathways, EC 4.8

Source: MetaCyc

Reactions:
- 2-[4-(methylsulfanyl)butyl]-thiohydroximate-O-sulfate => 5-(methylsulfanyl)pentanenitrile + sulfate + S0 + H+ (EC 4.8.1.e; RXN-18223)
   enzyme: 5-(methylsulfanyl)pentanenitrile-specifier protein, gene not recorded (protein nitrile-specifier protein NSP1)
   enzyme: 5-(methylsulfanyl)pentanenitrile-specifying protein [Lepidium sativum], encoded by TFP (A1XLE2); cofactors: Fe2+
   enzyme: enzyme [Arabidopsis thaliana], encoded by NSP1
- 2-propenyl-thiohydroximate-O-sulfate => 3-butenylnitrile + sulfate + S0 (EC 4.8.1.e; RXN-18225)
   enzyme: 3-butenylnitrile-specifier protein, gene not recorded (protein nitrile-specifier protein NSP1)
   enzyme: enzyme [Arabidopsis thaliana], encoded by NSP1, NSP2, NSP3, NSP4, NSP5
- 2-propenyl-thiohydroximate-O-sulfate => 2-(thiiran-2-yl)acetonitrile + sulfate (EC 4.8.1.h, 4.8.1.f; RXN-18221)
   enzyme: 2-(thiiran-2-yl)acetonitrile-specifying protein [Lepidium sativum], encoded by TFP (A1XLE2); cofactors: Fe2+
